SFRP4 (secreted frizzled-related protein 4)
Signalling relations curated in SPIKE. Organism: Homo sapiens.

- Member of: SFRPs (family)